Regulon: MdcY regulon
Species: Rhizobium sp. NGR234
Database: RegPrecise 3
Biological process: Malonate metabolism
Regulator family: GntR/Others
Regulator locus tag: NGR_b02870
Regulog: MdcY - Rhizobiales
Regulator type: Transcription factor
Size: 4 genes in 2 operons
Method: comparative genomics reconstruction; positions are relative to the first gene's start codon

Regulated operons:
- mdcY. Site: GTGTATACAA at -43 (score 5). Genes: mdcY (NGR_b02870): Transcriptional regulator of malonate metabolism, GntR family.
- matA-matB-matC. Site: TTGTATACAC at -136 (score 5). Genes: matA (NGR_b02860): Malonyl-CoA decarboxylase (EC 4.1.1.9); matB (NGR_b02850): Malonyl-CoA synthase; matC (NGR_b02840): malonate transporter.
